CTP biosynthesis via salvage pathway in Cronobacter sakazakii (strain ATCC BAA-894) (Enterobacter sakazakii)

Class: Pyrimidine metabolism

Sub-pathway: CTP from cytidine
Step 1 of 3: Uridine kinase, gene udk (ESA_01152), UniProt A7MHG8, EC 2.7.1.48
  uridine + ATP = UMP + ADP + H(+) [RHEA:16825]
  cytidine + ATP = CMP + ADP + H(+) [RHEA:24674]
  Location: Cytoplasm
  Evidence for the pathway: by sequence model
